# ccpN regulon

Organism: Bacillus subtilis 168
Source: SubtiWiki

transcriptional regulator (CcpN family)

Activated targets (2):
Operon thyB-dfrA
  - thyB (BSU_21820), thymidylate synthase B
  - dfrA (BSU_21810), dihydrofolate reductase

Repressed targets (4):
Operon gapB-speD
  - gapB (BSU_29020), glyceraldehyde-3-phosphate dehydrogenase 2
  - speD (BSU_29010), S-adenosylmethionine decarboxylase
- sr1 (BSU_14629), small regulatory RNA, regulatory peptide
- pckA (BSU_30560), phosphoenolpyruvate carboxykinase

Regulator gene: negative regulator of gluconeogenesis
Locus: BSU_25250
